Reaction: 12-methyl-3-hydroxy-tridecanoyl-ACP (MNXM1091593) = 12-methyl-trans-tridec-2-enoyl-ACP (MNXM1091606) + H2O (WATER)
Not balanced or not checked.
Compounds:
- 12-methyl-3-hydroxy-tridecanoyl-ACP (MNXM1091593; biggM:12mdhtACP)
- 12-methyl-trans-tridec-2-enoyl-ACP (MNXM1091606; biggM:12mtt2eACP)
- H2O (WATER; mnx:WATER), H2O, charge 0, SMILES [H]O[H]

The same reaction in each source database:
- BiGG: H2O H2O + 12-methyl-trans-tridec-2-enoyl-ACP = 12-methyl-3-hydroxy-tridecanoyl-ACP

Names: 12-methyl-3-hydroxy-tridecanoyl-ACP hydro-lyase

Source identifiers: BiGG 12M3HTHL
MetaNetX MNXR153769
